Ether lipid metabolism (pathway)

ModelSEED model template for Gram-positive bacteria, version 7. Each reaction is followed by the functional roles that bring it into a model.

1-Alkenylglycerophosphocholine + Acyl-CoA => CoA + H+ + Plasmenylcholine (rxn06313; conditional)
ATP + 1-Alkyl-sn-glycerol => ADP + 1-Alkyl-sn-glycero-3-phosphate (rxn06601; conditional)
Acetyl-CoA + 1-Alkyl-sn-glycero-3-phosphate => CoA + 2-Acetyl-1-alkyl-sn-glycero-3-phosphate (rxn06386; conditional)
H2O + 2-Acetyl-1-alkyl-sn-glycero-3-phosphate => Phosphate + H+ + 1-Alkyl-2-acetyl-sn-glycerol (rxn06385; conditional)
CDPcholine + 1-Alkyl-2-acetyl-sn-glycerol <=> CMP + H+ + 2-Acetyl-1-alkyl-sn-glycero-3-phosphocholine (rxn06652; conditional)
H2O + 2-Acetyl-1-alkyl-sn-glycero-3-phosphocholine <=> Acetate + H+ + 1-Alkyl-sn-glycero-3-phosphocholine (rxn03077; conditional)
Acetyl-CoA + 1-Alkyl-sn-glycero-3-phosphocholine => CoA + 2-Acetyl-1-alkyl-sn-glycero-3-phosphocholine (rxn02462; conditional)
1-Alkenylglycerophosphoethanolamine + Acyl-CoA => CoA + H+ + Plasmenylethanolamine (rxn06686; conditional)
H2O + Plasmenylethanolamine <=> Phosphoethanolamine + 1-Alkenyl-2-acylglycerol (rxn07258; conditional)
CDPcholine + 1-Alkenyl-2-acylglycerol <=> CMP + H+ + Plasmenylcholine (rxn06314; conditional)
H2O + 1-Alkenylglycerophosphoethanolamine <=> Phosphoethanolamine + 1-(1-Alkenyl)-sn-glycerol (rxn07257; conditional)
H2O + H+ + 1-Alkenylglycerophosphoethanolamine <=> Aminoethanol + 1-(1-Alkenyl)-sn-glycero-3-phosphate (rxn07265; conditional)
Acyl-CoA + 1-(1-Alkenyl)-sn-glycero-3-phosphate => CoA + H+ + 2-Acyl-1-(1-alkenyl)-sn-glycero-3-phosphate (rxn07259; conditional)
H2O + 2-Acyl-1-(1-alkenyl)-sn-glycero-3-phosphate => Phosphate + H+ + 1-Alkenyl-2-acylglycerol (rxn07260; conditional)
1-Alkyl-sn-glycero-3-phosphocholine + Acyl-CoA => CoA + H+ + 1-Radyl-2-acyl-sn-glycero-3-phosphocholine (rxn06379; conditional)
H2O + 2-Acyl-1-alkyl-sn-glycero-3-phosphate => Phosphate + H+ + 1-Alkyl-2-acylglycerol (rxn06610; conditional)
CDPethanolamine + 1-Alkyl-2-acylglycerol <=> CMP + 2 H+ + 1-Alkyl-2-acylglycerophosphoethanolamine (rxn07100; conditional)
NADP + 1-Alkyl-sn-glycero-3-phosphate <=> NADPH + H+ + O-Alkylglycerone phosphate (rxn06663; conditional)
Acyl-CoA + 1-Alkyl-sn-glycero-3-phosphate => CoA + H+ + 2-Acyl-1-alkyl-sn-glycero-3-phosphate (rxn06664; conditional)
Acyl-CoA + 1-Alkyl-2-acetyl-sn-glycerol => CoA + H+ + 1-O-Alkyl-2-acetyl-3-acyl-sn-glycerol (rxn06666; conditional)
CMP + 2 H+ + Plasmenylethanolamine <=> CDPethanolamine + 1-Alkenyl-2-acylglycerol (rxn07261; conditional)
H2O + H+ + Plasmenylethanolamine <=> Aminoethanol + 2-Acyl-1-(1-alkenyl)-sn-glycero-3-phosphate (rxn07262; conditional)
H+ + Choline + Plasmenylethanolamine <=> Aminoethanol + Plasmenylcholine (rxn07263; conditional)
CDPcholine + 1-Alkyl-2-acylglycerol <=> CMP + H+ + 1-Radyl-2-acyl-sn-glycero-3-phosphocholine (rxn07266; conditional)